GIMAP1 (Homo sapiens): relations recorded in Comparative Toxicogenomics Database

GIMAP1 is affected by (+)-catechin [PMID 24763279]; aflatoxin B1 [PMID 27153756]; benzo[a]pyrene [PMID 22316170, 27901495]; bisphenol A [PMID 31601247]; cobalt dichloride [PMID 19320972]; disodium selenite [PMID 18175754]; methotrexate [PMID 24449571]; nickel atom [PMID 23195993]; ozone [PMID 35430440].